SCAPER (S-phase cyclin A-associated protein in the ER)
Signalling relations curated in SPIKE. Organism: Homo sapiens.

Interacts with: MEGF10 (Y2H) [PMID 17145710]; CELSR3 (Y2H) [PMID 17145710]